MNXR195199: homoserine O-succinyltransferase

Reaction: succinyl-CoA + H(+) + 3-aminopropan-1-ol = 4-(3-Aminopropoxy)-4-oxobutanoic acid + CoA
Mass and charge balanced.
Compounds:
- succinyl-CoA (MNXM1104774; chebi:57292), C25H35N7O19P3S, charge -5, SMILES CC(C)(COP(=O)([O-])OP(=O)([O-])OC[C@H]1O[C@@H](N2C=NC3=C2N=CN=C3N)[C@H](O)[C@@H]1OP(=O)([O-])[O-])[C@@H](O)C(=O)NCCC(=O)NCCSC(=O)CCC(=O)[O-]
- H(+) (MNXM1; mnx:PROTON), H, charge 1, SMILES [H+]
- 3-aminopropan-1-ol (MNXM747164; chebi:143408), C3H9NO, charge 0, SMILES NCCCO
- 4-(3-Aminopropoxy)-4-oxobutanoic acid (MNXM1133081; sabiorkM:32174), C7H13NO4, charge 0, SMILES NCCCOC(=O)CCC(=O)O
- CoA (MNXM727276; chebi:57287), C21H32N7O16P3S, charge -4, SMILES CC(C)(COP(=O)([O-])OP(=O)([O-])OC[C@H]1O[C@@H](N2C=NC3=C2N=CN=C3N)[C@H](O)[C@@H]1OP(=O)([O-])[O-])[C@@H](O)C(=O)NCCC(=O)NCCS
EC numbers: 2.3.1.46 (homoserine O-succinyltransferase)

The same reaction in each source database:
- SABIO-RK 15815: Succinyl-CoA + 3-Aminopropanol = Coenzyme A + 4-(3-Aminopropoxy)-4-oxobutanoic acid
